MNXR108348: R03695

Reaction: 2-methylfumaryl-CoA (MNXM1102866) + H2O (WATER) = mesaconate (MNXM1371057) + H(+) (MNXM1) + CoA (MNXM727276)
Mass and charge balanced.
Compounds:
- 2-methylfumaryl-CoA (MNXM1102866; chebi:75635), C26H35N7O19P3S, charge -5, SMILES C/C(=C\C(=O)[O-])C(=O)SCCNC(=O)CCNC(=O)[C@H](O)C(C)(C)COP(=O)([O-])OP(=O)([O-])OC[C@H]1O[C@@H](N2C=NC3=C2N=CN=C3N)[C@H](O)[C@@H]1OP(=O)([O-])[O-]
- H2O (WATER; mnx:WATER), H2O, charge 0, SMILES [H]O[H]
- mesaconate (MNXM1371057; chebi:36986), C5H4O4, charge -2, SMILES C/C(=C\C(=O)[O-])C(=O)[O-]
- H(+) (MNXM1; mnx:PROTON), H, charge 1, SMILES [H+]
- CoA (MNXM727276; chebi:57287), C21H32N7O16P3S, charge -4, SMILES CC(C)(COP(=O)([O-])OP(=O)([O-])OC[C@H]1O[C@@H](N2C=NC3=C2N=CN=C3N)[C@H](O)[C@@H]1OP(=O)([O-])[O-])[C@@H](O)C(=O)NCCC(=O)NCCS

The same reaction in each source database:
- KEGG R03695: Mesaconate + CoA <=> 2-Methylfumaryl-CoA + H2O
- ModelSEED rxn02624 (R03695): CoA + H+ + Mesaconate = H2O + Mesaconyl-CoA
